EC 2.3.1.B40: caliceamicin oktaketide synthase (BRENDA)
Reaction: 8 malonyl-CoA + NADPH + H+ = 8 CoA + (4E,6E,8E,10E,12E,14E)-3-hydroxyhexadeca-4,6,8,10,12,14-hexaenoic acid + 8 CO2 + NADP+ + H2O
Class: Transferases > Acyltransferases > Transferring groups other than aminoacyl groups
Synonyms: CalE8, enediyne polyketide synthase

Protein in Micromonospora echinospora: calE8 (Q8KNG1) [Belecki 2013]
Natural substrates and products in Micromonospora echinospora: 8 malonyl-CoA + NADPH + H+ -> 8 CoA + (4E,6E,8E,10E,12E,14E)-3-hydroxyhexadeca-4,6,8,10,12,14-hexaenoic acid + NADP+ + H2O + CO2 (product: the enzyme-bound product (4E,6E,8E,10E,12E,14E)-3-hydroxyhexadeca-4,6,8,10,12,14-hexaenoic acid is a native intermediate in the biosynthesis of calicheamicin) [Belecki 2013]; a strong correlation between light exposure and the chain length of PKS-bound truncation products is observed, with shorter polyketides favored during light-exposed induction [Belecki 2013]
Function in Micromonospora echinospora: physiological function (polyketide is an authentic product of CalE8 and may be a key precursor to the enediyne core of calicheamicin) [Belecki 2013]
Cloning in Micromonospora echinospora: expression in Escherichia coli [Belecki 2013]
Names used in Micromonospora echinospora: CalE8 [Belecki 2013]; enediyne polyketide synthase [Belecki 2013]

References:
[Belecki 2013] Belecki, K.; Townsend, C.A. Biochemical determination of enzyme-bound metabolites: preferential accumulation of a programmed octaketide on the enediyne polyketide synthase CalE8 (2013), J. Am. Chem. Soc., 135, 14339-14348.